Choloyl-CoA (cpd01237) in ModelSEED biochemistry

formula C45H70N7O20P3S, charge -4, mass 1154.0; SMILES C[C@H](CCC(=O)SCCNC(=O)CCNC(=O)[C@H](O)C(C)(C)COP(=O)([O-])OP(=O)([O-])OC[C@H]1O[C@@H](n2cnc3c(N)ncnc32)[C@H](O)[C@@H]1OP(=O)([O-])[O-])[C@H]1CC[C@H]2[C@@H]3[C@H](O)C[C@@H]4C[C@H](O)CC[C@]4(C)[C@H]3C[C@H](O)[C@]12C; InChIKey ZKWNOTQHFKYUNU-JGCIYWTLSA-J

Synonyms: 3'-phosphonatoadenosine 5'-{3-[(3R)-3-hydroxy-2,2-dimethyl-4-oxo-4-{[3-oxo-3-({2-[(3alpha,7alpha,12alpha-trihydroxy-5beta-cholan-24-oyl)sulfanyl]ethyl}amino)propyl]amino}butyl] diphosphate}; 3-alpha,7-alpha,12-alpha-trihydroxy-5-beta-cholanoyl-CoA; 3alpha,7alpha,12alpha-Trihydroxy-5beta-cholan-24-one-CoA; 3alpha,7alpha,12alpha-Trihydroxy-5beta-cholanoyl-CoA; 3alpha,7alpha,12alpha-trihydroxy-5beta-cholan-24-oyl-CoA; choloyl-CoA tetraanion; choloyl-coenzyme A(4-); cholyl-CoA

KEGG C01794; MetaCyc CPD-202; ChEBI 57373; BiGG cholcoa

Formed in:
- ATP + CoA + Cholate <=> PPi + AMP + Choloyl-CoA (rxn02014, EC 6.2.1.7)
- Cholate + lithocholoyl-CoA <=> Choloyl-CoA + Lithocholate (rxn43864)
- Cholate + lithocholoyl-CoA <=> Choloyl-CoA + Lithocholate (rxn52806)
- Cholate + Deoxycholoyl-CoA <=> Choloyl-CoA + Deoxycholate (rxn52807)
- Cholate + allodeoxycholoyl-CoA <=> Choloyl-CoA + Allodeoxycholate (rxn53560)
- Cholate + 7beta-hydroxy-3-oxochol-4-en-24-oyl-CoA <=> Choloyl-CoA + 7beta-hydroxy-3-oxochol-4-enate (rxn59441)
- Cholate + 7alpha-hydroxy-3-oxochol-4-en-24-oyl-CoA <=> Choloyl-CoA + 7alpha-hydroxy-3-oxochol-4-en-24-oate (rxn59776)
- Cholate + 3-oxo-delta4-cholyl-CoA <=> Choloyl-CoA + 7alpha,12alpha-Dihydroxy-3-oxochol-4-enoate (rxn59927)
Consumed in:
- Glycine + Choloyl-CoA <=> CoA + H+ + Glycocholate (rxn02638, EC 2.3.1.65)
- Propionyl-CoA + Choloyl-CoA <=> CoA + 3alpha,7alpha,12alpha-Trihydroxy-5beta-24-oxocholestanoyl-CoA (rxn02639, EC 2.3.1.176)
- Taurine + Choloyl-CoA <=> CoA + H+ + Taurocholate (rxn02640, EC 2.3.1.65)
- H2O + Choloyl-CoA => CoA + H+ + Cholate (rxn05049, EC 3.1.2.27)
- Choloyl-CoA + NAD-P-OR-NOP <=> H+ + 3-oxo-choloyl-CoA + NADH-P-OR-NOP (rxn19221, EC 1.1.1.-)
- NADP + Choloyl-CoA <=> NADPH + H+ + 3-oxo-choloyl-CoA (rxn36657, EC 1.1.1.-)
- NAD + Choloyl-CoA <=> NADH + H+ + 3-oxo-choloyl-CoA (rxn36658, EC 1.1.1.-, 1.1.1.395)
- Choloyl-CoA => Cholate + Deoxycholoyl-CoA (rxn43170, EC 2.8.3.25)
- H2O + Choloyl-CoA => Adenosine 3-5-bisphosphate + 2 H+ + S-choloyl-4'-phosphopantetheine (rxn52872)